Phospholipid metabolism in Gluconobacter oxydans (strain 621H) (Gluconobacter suboxydans)

Class: Lipid metabolism

Member: Phosphate acyltransferase, gene plsX (GOX0116), UniProt Q5FUN6, EC 2.3.1.274
  a fatty acyl-[ACP] + phosphate = an acyl phosphate + holo-[ACP] [RHEA:42292]
  Location: Cytoplasm
  Evidence for the pathway: by sequence model
Member: Glycerol-3-phosphate acyltransferase, gene plsY (GOX1265), UniProt Q5FRH0, EC 2.3.1.275
  an acyl phosphate + sn-glycerol 3-phosphate = a 1-acyl-sn-glycero-3-phosphate + phosphate [RHEA:34075]
  Location: Cell inner membrane; Multi-pass membrane protein
  Function: Catalyzes the transfer of an acyl group from acyl-phosphate (acyl-PO(4)) to glycerol-3-phosphate (G3P) to form lysophosphatidic acid (LPA). This enzyme utilizes acyl-phosphate as fatty acyl donor, but not acyl-CoA or acyl-ACP.
  Evidence for the pathway: by sequence model
